Organism: Homo sapiens

Regulation collected from pathway and interaction resources:
- ESR2 (Estrogen receptor beta) regulates transcription of [this gene product] [PAZAR; PMID 21235772]
- Binding partners, no direction known: EWSR1 [HPRD, SPIKE; PMID 16189514, 17145710]; TSEN15 [HPRD, SPIKE; PMID 16189514, 17145710]

Intercellular roles and location: intracellular

Target: NBPF3
Identifier: Q9H094
Protein name: NBPF family member NBPF3